Pathway figure: Targets of anti-rheumatoid agents in the host inflammatory pathway in COVID-19 infection
Paper: Pharmacological mechanism of immunomodulatory agents for the treatment of severe cases of COVID-19 infection. Zahra Bahari, et al. Inflamm Res. 2021 Feb 19 :1-17. PMC7894237, F4

Caption: The targets of anti-rheumatoid agents in the host inflammatory pathway in COVID-19 infection. The IL-1, IL-6, and IFNs bind to their own receptors (IL-1RI, sIL-6R, IFNAR, respectively) and trigger specific signaling cascades to activate the generation of multiple cytokines. IL-1 inhibitors, IL-6 inhibitors, and JAK inhibitors (ruxolitinib, tofacitinib, baricitinib, peficitinib, fedratinib, and upadacitinib) can limit cytokine storm and hyper-inflammation by suppressing these signaling cascades. IL interleukin, IFN interferones, IFNAR type I IFNs receptor, ISGF IFN-stimulated gene factor, R receptor, sIL-6R soluble interleukin receptor, JAK Janus kinase, STAT signal transducer and activator of transcription, NF-κB nuclear factor κB. Figure created using BioRender software
